MNXR112686: geranylgeranyl-diphosphate:isopentenyl-diphosphate transtransferase (adding 5 isopentenyl units)

Reaction: 5 diphosphate (MNXM11) + all-trans-nonaprenyl diphosphate (MNXM741170) = (2E,6E,10E)-geranylgeranyl diphosphate (MNXM728266) + 5 isopentenyl diphosphate (MNXM83)
Mass and charge balanced.
EC numbers: 2.5.1.85 (all-trans-nonaprenyl-diphosphate synthase [geranylgeranyl-diphosphate specific])

The same reaction in each source database:
- KEGG R09251 (geranylgeranyl-diphosphate:isopentenyl-diphosphate transtransferase (adding 5 isopentenyl units)): Geranylgeranyl diphosphate + 5 Isopentenyl diphosphate <=> all-trans-Nonaprenyl diphosphate + 5 Diphosphate
- MetaCyc RXN-11486: geranylgeranyl diphosphate + 5 3-methylbut-3-en-1-yl diphosphate => all-trans-nonaprenyl diphosphate + 5 diphosphate
- Rhea 27594: 5 isopentenyl diphosphate + (2E,6E,10E)-geranylgeranyl diphosphate = all-trans-nonaprenyl diphosphate + 5 diphosphate
- ModelSEED rxn16111 (geranylgeranyl-diphosphate:isopentenyl-diphosphate transtransferase (adding 5 isopentenyl units); At-SPS1; At-SPS2; R09251; SPS1; SPS2; all-trans-nonaprenyl diphosphate synthase [geranylgeranyl-diphosphate specific]; nonaprenyl diphosphate synthase (ambiguous); solanesyl diphosphate synthase (ambiguous)): 5 Isopentenyldiphosphate + Geranylgeranyl diphosphate = 5 PPi + 5 H+ + Solanesyl diphosphate
- ModelSEED rxn21865 (solanesyl diphosphate synthase (ambiguous); At-SPS1; At-SPS2; RXN-11486.d; SPS1; SPS2; all-trans-nonaprenyl diphosphate synthase [geranylgeranyl-diphosphate specific]; geranylgeranyl-diphosphate:isopentenyl-diphosphate transtransferase (adding 5 isopentenyl units); nonaprenyl diphosphate synthase (ambiguous)): 5 Isopentenyldiphosphate + Geranylgeranyl diphosphate = 5 PPi + 5 H+ + Solanesyl diphosphate
- ModelSEED rxn21866 (solanesyl diphosphate synthase (ambiguous); At-SPS1; At-SPS2; RXN-11486.r; SPS1; SPS2; all-trans-nonaprenyl diphosphate synthase [geranylgeranyl-diphosphate specific]; geranylgeranyl-diphosphate:isopentenyl-diphosphate transtransferase (adding 5 isopentenyl units); nonaprenyl diphosphate synthase (ambiguous)): 5 Isopentenyldiphosphate + Geranylgeranyl diphosphate = 5 PPi + 5 H+ + Solanesyl diphosphate
